Causal activity model. Organism: Homo sapiens.

1. AMP-activated protein kinase activity, enabled by PRKAA1 [PMID 14651849]
   input: TSC2 [PMID 14651849]
   part of: negative regulation of TORC1 signaling (part of cellular response to glucose starvation) [PMID 14651849]
   directly positively regulates (+) step 3 (TSC2 GTPase activator activity) [PMID 14651849]
2. AMP-activated protein kinase activity, enabled by PRKAA2 [PMID 14651849]
   input: TSC2 [PMID 14651849]
   part of: negative regulation of TORC1 signaling (part of cellular response to glucose starvation) [PMID 14651849]
   directly positively regulates (+) step 3 (TSC2 GTPase activator activity) [PMID 14651849]
3. GTPase activator activity, enabled by TSC2 [PMID 12906785, PMID 24529379, PMID 9045618]
   input: RHEB [PMID 24529379, PMID 9045618]
   occurs in: lysosomal membrane [PMID 24529379]
   part of: negative regulation of TORC1 signaling (part of cellular response to starvation) [PMID 12906785, PMID 9045618]
   directly negatively regulates (-) step 4 (RHEB protein serine/threonine kinase activator activity) [PMID 12906785, PMID 24529379, PMID 9045618]
4. protein serine/threonine kinase activator activity, enabled by RHEB [PMID 15854902, PMID 29236692]
   input: MTOR [PMID 15854902, PMID 29236692]
   occurs in: lysosomal membrane [PMID 24529379]
   part of: positive regulation of TORC1 signaling (part of cellular response to nutrient levels) [PMID 29236692]
   directly positively regulates (+) step 9 (MTOR protein serine/threonine kinase activity) [PMID 15854902, PMID 29236692]; step 5 (MTOR protein serine/threonine kinase activity) [PMID 15854902, PMID 29236692]
5. protein serine/threonine kinase activity, enabled by MTOR [PMID 12087098, PMID 29750193]
   input: RPS6KB2 [PMID 12087098, PMID 29750193]; RPS6KB1 [PMID 29750193]
   occurs in: lysosomal membrane [PMID 30956113]
   part of: TORC1 signaling (part of cellular response to nutrient levels) [PMID 12087098]
   directly positively regulates (+) step 7 (RPS6KB2 protein serine/threonine kinase activity) [PMID 12087098, PMID 29750193]; step 6 (RPS6KB1 protein serine/threonine kinase activity) [PMID 12087098, PMID 29750193]
6. protein serine/threonine kinase activity, enabled by RPS6KB1 [PMID 1922062]
   input: RPS6 [PMID 1922062]
   part of: positive regulation of translational initiation [PMID 1922062]
   directly positively regulates (+) step 8 (RPS6 structural constituent of ribosome) [PMID 1922062]
7. protein serine/threonine kinase activity, enabled by RPS6KB2 [PMID 29750193]
   input: RPS6 [PMID 29750193]
   part of: positive regulation of translational initiation [PMID 29750193]
   directly positively regulates (+) step 8 (RPS6 structural constituent of ribosome) [PMID 29750193]
8. structural constituent of ribosome, enabled by RPS6 [PMID 34314702, PMID 8706699]
   occurs in: cytosolic ribosome [PMID 8706699]
   part of: cytoplasmic translation [PMID 34314702, PMID 8706699]
9. protein serine/threonine kinase activity, enabled by MTOR [PMID 29750193]
   input: EIF4EBP1 [PMID 29750193]
   occurs in: lysosomal membrane [PMID 30956113]
   part of: positive regulation of translational initiation (part of TORC1 signaling (part of cellular response to nutrient levels)) [PMID 29750193]
   directly negatively regulates (-) step 10 (EIF4EBP1 translation repressor activity) [PMID 29750193]
10. translation repressor activity, enabled by EIF4EBP1 [PMID 22578813]
   input: EIF4E [PMID 22578813]
   part of: negative regulation of translational initiation [PMID 22578813]

Gene products: EIF4E, EIF4EBP1, MTOR, PRKAA1, PRKAA2, RHEB, RPS6, RPS6KB1, RPS6KB2, TSC2

Model: Inhibition of the canonical mTORC1 signaling following phosphorylation of TSC2 by AMPK in response to glucose starvation (Human)